EC 1.8.7.2: ferredoxin:thioredoxin reductase (BRENDA) (part 2 of 2)
Reaction: 2 reduced ferredoxin + thioredoxin disulfide = 2 oxidized ferredoxin + thioredoxin + 2 H+

Protein in Methanosarcina acetivorans: MA_1659 (Q8TQ92) (chimeric protein containing a plant-type ferredoxin/thioredoxin reductase-like catalytic domain in the N-terminal region and a bacterial-like rubredoxin domain in the C-terminal region) [Kumar 2011]; studied in [Kumar 2015]
Natural substrates and products in Methanosarcina acetivorans: reduced ferredoxin + thioredoxin disulfide -> oxidized ferredoxin + thioredoxin + H+ [Kumar 2015]
Cofactors in Methanosarcina acetivorans: Ferredoxin [Kumar 2015]
Subunits in Methanosarcina acetivorans: homodimer (x-ray crystallography) [Kumar 2015]
Crystal structure in Methanosarcina acetivorans: to 2.8 A resolution, primitive cubic space group P23 or P213 [Kumar 2011]; sitting drop vapor diffusion method, using 50 mM HEPES buffer (pH 7.5) and 1.7 M ammonium sulfate [Kumar 2015]
Cloning in Methanosarcina acetivorans: expression in Escherichia coli [Kumar 2011]; expressed in Escherichia coli [Kumar 2015]
Names used in Methanosarcina acetivorans: Ma_1659 [Kumar 2011]; FdR [Kumar 2015]; ferredoxin disulfide reductase [Kumar 2015]; FTR [Kumar 2015]

Protein in Synechocystis sp.: PCC 6803 [Hishiya 2008, Walters 2009, Xu 2006, Xu 2009, Glauser 2004, Dai 2007]
Function in Synechocystis sp.: physiological function (identification of ferredoxin-thioredoxin reductase and NADPH-thioredoxin reductase, and four typical thioredoxin isoforms identified by genomic analysis. The NADPH-thioredoxin reductase pathway is important for the antioxidant system, whereas the ferredoxin-thioredoxin reductase pathway may play a more important role in the control of cell growth rate. The gene product of slr0623, the homolog of m-type thioredoxin in higher plants, is the most abundant thioredoxin, and accumulation of thioredoxin isoforms occurs dependent on the expression of the other redox-related proteins) [Hishiya 2008]
Variants in Synechocystis sp.: H86Y (spectroscopic and redox characterization of the [Fe4-S4] center in H86Y ferredoxin:thoredoxin reductase in the accessible redox states of both the native and N-ethylmaleimide-modified forms. H86 is required for formation of the partially valence-localized [Fe4-S4]2+ cluster that is the hallmark of two-electron-reduced intermediate. Results indicate a functional role for H86 in protonation/deprotonation of the cluster-interacting thiol and anchoring the cluster interacting thiol in close proximity to the cluster in the two-electron-reduced intermediate) [Walters 2009]; C57S (active site mutant, inactive. Spectral analysis indicates a reduced Fe-S cluster which can be reduced by dithionite. Stable protein, forms stable covalent heteroduplexes with active-site mutant thioredoxins Trx f C49S or Trx m C40S) [Glauser 2004]; C87A (active site mutant, inactive. Spectral analysis indicates an oxidized Fe-S cluster. Mutants is unable to form stable covalent heteroduplexes with active-site mutant thioredoxins Trx f C49S or Trx m C40S) [Glauser 2004]; H86Y (active site mutant, great reduction in activity. Mutant forms stable covalent heteroduplexes with active-site mutant thioredoxins Trx f C49S or Trx m C40S) [Glauser 2004]
Crystal structure in Synechocystis sp.: mapping of the binding sites of ferredoxin for FTR by NMR using a gallium-substituted structural analog of ferredoxin. The interaction of erredoxin with FTR is in the slow to intermediate exchange regime. All of the residues with large chemical shift changes except I51 are located near the [2Fe-2S] loop [Xu 2006]; paramagnetic NMR spectroscopy study on the ternary protein complex of ferredoxin, ferredoxin:thioredoxin reductase, and thioredoxin. FTR uses distinct sites to bind ferredoxin and thioredoxin simultaneously to form a noncovalent ternary complex. Either a modest or major rotational movement of thioredoxin must take place when the noncovalent binary complex proceeds to the covalent complex [Xu 2009]; structures of FTR in both its one- and its two-electron-reduced intermediate states and of four complexes in the pathway. In the first complex of the pathway, ferredoxin-FTR, the ferredoxin [2Fe-2S] cluster is positioned suitably for electron transfer to the FTR [4Fe-4S] center. After the transfer of one electron, an intermediate is formed in which one sulfur atom of the FTR active site is free to attack a disulphide bridge in thioredoxin and the other sulfur atom forms a fifth ligand for an iron atom in the FTR [4Fe-4S] center. Ferredoxin then delivers a second electron that cleaves the FTR-thioredoxin heterodisulfide bond, which occurs in the ferredoxin-FTR-thioredoxin complex. In this structure, the redox centers of the three proteins are aligned to maximize the efficiency of electron transfer from the Fdx [2Fe-2S] cluster to the active-site disulfide of thioredoxin [Dai 2007]
Renaturation in Synechocystis sp.: isolation of gallium-substituted Fd through refolding the apoprotein in a refolding buffer containing excess Ga(III) [Xu 2006]

Protein in Solanum lycopersicum: studied in [Lim 2010]
Function in Solanum lycopersicum: physiological function (virus-induced gene silencing of the catalytic subunit FTR-c results in necrotic lesions with typical cell death symptoms and reactive oxygen species production in tomato leaves. These FTR-c-silenced plants display enhanced disease resistance against bacterial pathogens, specifically Pseudomonas syringae pv. tomato DC3000, by the induction of defense-related genes such as PR-1, PR-2, PR-5, GlucA, Chi3, and Chi9) [Lim 2010]
Source tissue in Solanum lycopersicum: flower [Lim 2010]; fruit [Lim 2010]; leaf [Lim 2010]; transcripts of the catalytic subunit FTR-c are detected in all tissues examined, including roots, leaves, flowers, fruits, and seeds [Lim 2010]; root [Lim 2010]; seed [Lim 2010]

Protein in Zea mays: studied in [Marc-Martin 1993, Iwadate 1996]
Localisation in Zea mays: chloroplast [Marc-Martin 1993]
Subunits in Zea mays: x * ? + x * 12900, catalytic subunit, SDS-PAGE [Marc-Martin 1993]; x * ? + x * 10939, variable subunit, without known catalytic function, calculated [Iwadate 1996]; amino acid sequence of the variable subunit, without known catalytic function. the n-terminal consensus domain is possible involved in the interaction with the catalytic subunit [Iwadate 1996]
Molecular weight in Zea mays: 12900 Da (x * ? + x * 12900, catalytic subunit, SDS-PAGE) [Marc-Martin 1993]; 10939 Da (x * ? + x * 10939, variable subunit, without known catalytic function, calculated) [Iwadate 1996]
Cloning in Zea mays: catalytic subunit [Marc-Martin 1993]

Protein in Cicer arietinum: variant Amdoun [Smiri 2014]
Natural substrates and products in Cicer arietinum: reduced ferredoxin + thioredoxin disulfide -> oxidized ferredoxin + thioredoxin + H+ [Smiri 2014]
Cofactors in Cicer arietinum: Ferredoxin [Smiri 2014]
Expression in Cicer arietinum: up-regulated (enzyme expression is increased in copper-treated seeds after 7 days of exposure to 0.5 mM Cu2+) [Smiri 2014]
Source tissue in Cicer arietinum: seed [Smiri 2014]
Names used in Cicer arietinum: FTR [Smiri 2014]

Protein in Amblyomma maculatum: studied in [Balsera 2013]
Natural substrates and products in Amblyomma maculatum: oxidized ferredoxin + thioredoxin + H+ -> reduced ferredoxin + thioredoxin disulfide [Balsera 2013]
Cofactors in Amblyomma maculatum: Ferredoxin [Balsera 2013]; [4Fe-4S]-center [Balsera 2013]
Subunits in Amblyomma maculatum: heterodimer [Balsera 2013]
Names used in Amblyomma maculatum: FTRc (catalytic subunit) [Balsera 2013]

Protein in Synechocystis sp. PCC 6803: ftrC (Q55389) [Balsera 2013]
Natural substrates and products in Synechocystis sp. PCC 6803: oxidized ferredoxin + thioredoxin + H+ -> reduced ferredoxin + thioredoxin disulfide [Balsera 2013]
Cofactors in Synechocystis sp. PCC 6803: Ferredoxin [Balsera 2013]; [4Fe-4S]-center [Balsera 2013]
Subunits in Synechocystis sp. PCC 6803: heterodimer [Balsera 2013]
Names used in Synechocystis sp. PCC 6803: FTRc (catalytic subunit) [Balsera 2013]

Protein in Chlamydomonas reinhardtii: studied in [Huppe 1990]
Substrates and products in Chlamydomonas reinhardtii: when combined with spinach thylakoid membranes, the components of the ferredoxin-thioredoxin system function in the light activation of the standard target enzymes from chloroplasts, corn NADP-malate dehydrogenase, and spinach fructose 1,6-bisphosphatase, as well as the chloroplast-type fructose 1,6-bisphosphatase from Chlamydomonas. Activity is greatest if ferredoxin and other components of the ferredoxin-thioredoxin system are from Chlamydomonas [Huppe 1990]
Subunits in Chlamydomonas reinhardtii: x * 13000, similar subunit, + x * 10000, variable subunit [Huppe 1990]
Molecular weight in Chlamydomonas reinhardtii: 10000 Da (x * 13000, similar subunit, + x * 10000, variable subunit) [Huppe 1990]; 13000 Da (x * 13000, similar subunit, + x * 10000, variable subunit) [Huppe 1990]

Protein in Pisum sativum: studied in [Ford 1987]
Localisation in Pisum sativum: chloroplast [Ford 1987]
Subunits in Pisum sativum: protein modulase is a complex protein composed of ferredoxin/thioredoxin reductase, ferredoxin, and thioredoxin. Buffer ionic strength affects the interactions among these proteins and in part determines the fate of the protein modulase complex in vitro. The ferredoxin and thioredoxin active in light modulation are not free in solution [Ford 1987]
Names used in Pisum sativum: protein modulase (a complex protein composed of ferredoxin/thioredoxin reductase, ferredoxin, and thioredoxin) [Ford 1987]

Protein in Gloeobacter violaceus ATCC 29082: glr0719 (Q7NMP6) [Buey 2021]
Natural substrates and products in Gloeobacter violaceus ATCC 29082: 2 reduced ferredoxin + thioredoxin disulfide -> 2 oxidized ferredoxin + thioredoxin + 2 H+ [Buey 2021]
Substrates and products in Gloeobacter violaceus ATCC 29082: reduced ferredoxin (Fdx) is the electron donor for the DTR enzyme from cyanobacterium Gloeobacter violaceus (GvDTR) [Buey 2021]

Protein in Methanosarcina acetivorans DSM 2834: MA_1659 (Q8TQ92) (chimeric protein containing a plant-type ferredoxin/thioredoxin reductase-like catalytic domain in the N-terminal region and a bacterial-like rubredoxin domain in the C-terminal region) [Kumar 2011]

Protein in no activity in Gloeobacter violaceus: studied in [Balsera 2013]

References:
[Hishiya 2008] Hishiya, S.; Hatakeyama, W.; Mizota, Y.; Hosoya-Matsuda, N.; Motohashi, K.; Ikeuchi, M.; Hisabori, T. Binary reducing equivalent pathways using NADPH-thioredoxin reductase and ferredoxin-thioredoxin reductase in the cyanobacterium Synechocystis sp. strain PCC 6803 (2008), Plant Cell Physiol., 49, 11-18.
[Lim 2010] Lim, C.J.; Kim, W.B.; Lee, B.S.; Lee, H.Y.; Kwon, T.H.; Park, J.M.; Kwon, S.Y. Silencing of SlFTR-c, the catalytic subunit of ferredoxin:thioredoxin reductase, induces pathogenesis-related genes and pathogen resistance in tomato plants (2010), Biochem. Biophys. Res. Commun., 399, 750-754.
[Walters 2009] Walters, E.M.; Garcia-Serres, R.; Naik, S.G.; Bourquin, F.; Glauser, D.A.; Schurmann, P.; Huynh, B.H.; Johnson, M.K. Role of histidine-86 in the catalytic mechanism of ferredoxin:thioredoxin reductase (2009), Biochemistry, 48, 1016-1024.
[Marc-Martin 1993] Marc-Martin, S.; Spielmann, A.; Stutz, E.; Schurmann, P. Cloning and sequencing of a corn (Zea mays) nuclear gene coding for the chloroplast specific catalytic subunit of ferredoxin-thioredoxin reductase (1993), Biochim. Biophys. Acta, 1183, 207-209.
[Iwadate 1996] Iwadate, H.; Tsugita, A.; Chow, L.P.; Kizuki, K.; Stritt-Etter, A.L.; Li, J.; Schurmann, P. Amino acid sequence of the maize ferredoxin:thioredoxin reductase variable subunit (1996), Eur. J. Biochem., 241, 121-125.
[Xu 2006] Xu, X.; Kim, S.K.; Schurmann, P.; Hirasawa, M.; Tripathy, J.N.; Smith, J.; Knaff, D.B.; Ubbink, M. Ferredoxin/ferredoxin-thioredoxin reductase complex: Complete NMR mapping of the interaction site on ferredoxin by gallium substitution (2006), FEBS Lett., 580, 6714-6720.
[Xu 2009] Xu, X.; Schurmann, P.; Chung, J.S.; Hass, M.A.; Kim, S.K.; Hirasawa, M.; Tripathy, J.N.; Knaff, D.B.; Ubbink, M. Ternary protein complex of ferredoxin, ferredoxin:thioredoxin reductase, and thioredoxin studied by paramagnetic NMR spectroscopy (2009), J. Am. Chem. Soc., 131, 17576-17582.
[Glauser 2004] Glauser, D.A.; Bourquin, F.; Manieri, W.; Schurmann, P. Characterization of ferredoxin:thioredoxin reductase modified by site-directed mutagenesis (2004), J. Biol. Chem., 279, 16662-16669.
[Dai 2007] Dai, S.; Friemann, R.; Glauser, D.A.; Bourquin, F.; Manieri, W.; Schurmann, P.; Eklund, H. Structural snapshots along the reaction pathway of ferredoxin-thioredoxin reductase (2007), Nature, 448, 92-96.
[Ford 1987] Ford, D.M.; Jablonski, P.P.; Mohamed, A.H.; Anderson, L.E. Protein modulase appears to be a complex of ferredoxin, ferredoxin/thioredoxin reductase, and thioredoxin (1987), Plant Physiol., 83, 628-632.
[Huppe 1990] Huppe, H.C.; de Lamotte-Guery, F.; Jacquot, J.P.; Buchanan, B.B. The ferredoxin-thioredoxin system of a green alga, Chlamydomonas reinhardtii: identification and characterization of thioredoxins and ferredoxin-thioredoxin reductase components (1990), Planta, 180, 341-351.
[Kumar 2011] Kumar, A.K.; Yennawar, N.H.; Yennawar, H.P.; Ferry, J.G. Expression, purification, crystallization and preliminary X-ray crystallographic analysis of a novel plant-type ferredoxin/thioredoxin reductase-like protein from Methanosarcina acetivorans (2011), Acta Crystallogr. Sect. F, 67, 775-778.
[Kumar 2015] Kumar, A.K.; Kumar, R.S.; Yennawar, N.H.; Yennawar, H.P.; Ferry, J.G. Structural and biochemical characterization of a ferredoxin thioredoxin reductase-like enzyme from Methanosarcina acetivorans (2015), Biochemistry, 54, 3122-3128 .
[Smiri 2014] Smiri, M.; Missaoui, T. The role of ferredoxin thioredoxin reductase/thioredoxin m in seed germination and the connection between this system and copper ion toxicity (2014), J. Plant Physiol., 171, 1664-1670 .
[Balsera 2013] Balsera, M.; Uberegui, E.; Susanti, D.; Schmitz, R.; Mukhopadhyay, B.; Schürmann, P.; Buchanan, B. Ferredoxin thioredoxin reductase (FTR) links the regulation of oxygenic photosynthesis to deeply rooted bacteria (2013), Planta, 237, 619-635 .
[Buey 2021] Buey, R.M.; Fernandez-Justel, D.; Gonzalez-Holgado, G.; Martinez-Julvez, M.; Gonzalez-Lopez, A.; Velazquez-Campoy, A.; Medina, M.; Buchanan, B.B.; Balsera, M. Unexpected diversity of ferredoxin-dependent thioredoxin reductases in cyanobacteria (2021), Plant Physiol., 186, 285-296 .